Drug: Padeliporfin (USAN/INN)
KEGG drug D10973

## Properties
- Formula: C37H41N5O9S. Pd
- Exact mass: 837.1660
- Mol weight: 838.24

## Efficacy
- Antineoplastic, Photosensitizer

## Interactions
- DDI search

## Classification
- Anatomical Therapeutic Chemical (ATC) classification > L ANTINEOPLASTIC AND IMMUNOMODULATING AGENTS > L01 ANTINEOPLASTIC AGENTS > L01X OTHER ANTINEOPLASTIC AGENTS > L01XD Sensitizers used in photodynamic/radiation therapy > L01XD07 Padeliporfin
- New drug approvals in Europe [br08329.html] > European public assessment reports (EPAR) authorised medicine
- New drug approvals in the USA, Europe and Japan [br08328.html] > Approval dates by FDA, EMA and PMDA

## Comment
- Treatment of prostate cancer
- ATC code: L01XD07

## Cross-references
- CAS: 759457-82-4
- PubChem: 350078331
